Methamphetamine (part 2 of 4)
Rattus norvegicus, Comparative Toxicogenomics Database, MeSH D008694

- Lithium inhibits the reaction [Methamphetamine results in decreased expression of CCND1 mRNA] (PMID 19149911)
- [Methamphetamine co-treated with SCH 23390] results in decreased expression of CCR5 mRNA (PMID 19564919)
- CDK5 protein affects the reaction [Methamphetamine results in increased expression of CD3D protein] (PMID 29705343)
- Luteolin inhibits the reaction [Methamphetamine results in increased expression of CDH5 mRNA] (PMID 32035215)
- CDK5 protein affects the reaction [Methamphetamine results in increased phosphorylation of EIF2AK3 protein] (PMID 29705343)
- CDK5 protein affects the reaction [Methamphetamine results in increased phosphorylation of MAPT protein] (PMID 29705343)
- GATA4 protein affects the reaction [Methamphetamine results in increased expression of CDKN1A protein] (PMID 36914120)
- [Methamphetamine co-treated with SCH 23390] results in increased expression of CDKN1A mRNA (PMID 19564919)
- GATA4 protein affects the reaction [Methamphetamine results in increased expression of CDKN2A protein] (PMID 36914120)
- CEBPB protein affects the reaction [Methamphetamine results in decreased expression of PRKN protein] (PMID 31059759)
- CEBPB protein affects the reaction [Methamphetamine results in decreased phosphorylation of MTOR protein] (PMID 31059759)
- CEBPB protein affects the reaction [Methamphetamine results in increased cleavage of PARP1 protein] (PMID 31059759)
- CEBPB protein affects the reaction [Methamphetamine results in increased expression of DDIT4 protein] (PMID 31059759)
- CEBPB protein affects the reaction [Methamphetamine results in increased expression of SNCA protein] (PMID 31059759)
- CEBPB protein affects the reaction [Methamphetamine results in increased expression of TRIB3 protein] (PMID 31059759)
- CEBPB protein affects the reaction [Methamphetamine results in increased phosphorylation of TSC2 protein] (PMID 31059759)
- [Methamphetamine co-treated with SCH 23390] results in increased expression of CEBPB mRNA (PMID 19564919)
- [Methamphetamine co-treated with SCH 23390] results in decreased expression of CEP104 mRNA (PMID 19564919)
- [Methamphetamine co-treated with SCH 23390] results in increased expression of CHORDC1 mRNA (PMID 19564919)
- [Methamphetamine co-treated with SCH 23390] results in increased expression of CHRNE mRNA (PMID 19564919)
- [Methamphetamine co-treated with SCH 23390] results in decreased expression of CHTF18 mRNA (PMID 19564919)
- [Methamphetamine co-treated with SCH 23390] results in decreased expression of CITED4 mRNA (PMID 19564919)
- [Methamphetamine co-treated with SCH 23390] results in increased expression of CLVS2 mRNA (PMID 19564919)
- [Methamphetamine co-treated with SCH 23390] results in increased expression of CNOT6L mRNA (PMID 19564919)
- CNR1 protein affects the susceptibility to Methamphetamine (PMID 17953657)
- [Methamphetamine co-treated with SCH 23390] results in increased expression of COQ10B mRNA (PMID 19564919)
- linalool inhibits the reaction [Methamphetamine results in decreased expression of CP protein] (PMID 37729970)
- gastrodin inhibits the reaction [Methamphetamine results in decreased phosphorylation of CREB1 protein] (PMID 32162539)
- Metformin inhibits the reaction [Methamphetamine results in decreased expression of and results in decreased phosphorylation of CREB1 protein] (PMID 30742852)
- Methamphetamine results in decreased expression of and results in decreased phosphorylation of CREB1 protein (PMID 30742852)
- [Methamphetamine co-treated with SCH 23390] results in increased expression of CREM mRNA (PMID 19564919)
- [Methamphetamine co-treated with SCH 23390] results in increased expression of CRH mRNA (PMID 19564919)
- [CP 154526 binds to and results in decreased activity of CRHR1 protein] which results in decreased susceptibility to Methamphetamine (PMID 17119930)
- [Methamphetamine co-treated with SCH 23390] results in decreased expression of CRISPLD1 mRNA (PMID 19564919)
- [Methamphetamine co-treated with SCH 23390] results in increased expression of CRYAB mRNA (PMID 19564919)
- SCH 23390 inhibits the reaction [Methamphetamine results in increased expression of CRYAB mRNA] (PMID 19564919)
- [Methamphetamine co-treated with SCH 23390] results in decreased expression of CSRP2 mRNA (PMID 19564919)
- Lithium inhibits the reaction [Methamphetamine results in increased expression of CTNNB1 mRNA] (PMID 19149911)
- Luteolin inhibits the reaction [Methamphetamine results in increased expression of CXCL12 mRNA] (PMID 32035215)
- Methamphetamine promotes the reaction [NCF1 protein binds to CYBB protein] (PMID 27565679)
- Valproic Acid inhibits the reaction [Methamphetamine results in decreased expression of CYP27A1 mRNA] (PMID 19149911)
- [Methamphetamine co-treated with SCH 23390] results in decreased expression of CYP2J10 mRNA (PMID 19564919)
- [Methamphetamine co-treated with SCH 23390] results in decreased expression of CYYR1 mRNA (PMID 19564919)
- SCH 23390 inhibits the reaction [Methamphetamine results in increased expression of DAD1 mRNA] (PMID 19564919)
- 4-phenylbutyric acid inhibits the reaction [Methamphetamine results in increased expression of DDIT3 protein] (PMID 34214594)
- DDIT3 protein affects the reaction [Methamphetamine results in decreased phosphorylation of FOXO3 protein] (PMID 34214594)
- DDIT3 protein affects the reaction [Methamphetamine results in increased cleavage of PARP1 protein] (PMID 34214594)
- Melatonin inhibits the reaction [Methamphetamine results in increased expression of DDIT3 protein] (PMID 28070110)
- [Methamphetamine co-treated with SCH 23390] results in increased expression of DDIT3 mRNA (PMID 19564919)
- Methamphetamine promotes the reaction [FOXO3 protein binds to DDIT3 protein] (PMID 34214594)
- SCH 23390 inhibits the reaction [Methamphetamine results in increased expression of DDIT3 mRNA] (PMID 19564919)
- DDIT4 protein promotes the reaction [Methamphetamine results in decreased phosphorylation of MTOR protein] (PMID 26825372)
- DDIT4 protein promotes the reaction [Methamphetamine results in increased expression of DDIT4 protein] (PMID 26825372)
- DDIT4 protein promotes the reaction [Methamphetamine results in increased expression of PARP1 protein modified form] (PMID 26825372)
- DDIT4 protein results in increased susceptibility to Methamphetamine (PMID 26825372)
- [Methamphetamine co-treated with SCH 23390] results in increased expression of DDIT4 mRNA (PMID 19564919)
- Lithium inhibits the reaction [Methamphetamine results in decreased expression of DDX21 mRNA] (PMID 19149911)
- 1-(6-((3-methoxyestra-1,3,5(10)-trien-17-yl)amino)hexyl)-1H-pyrrole-2,5-dione inhibits the reaction [Methamphetamine results in increased expression of DLG4 protein] (PMID 33421459)
- Valproic Acid inhibits the reaction [Methamphetamine results in decreased expression of DLST mRNA] (PMID 19149911)
- [Methamphetamine co-treated with SCH 23390] results in decreased expression of DNAH1 mRNA (PMID 19564919)
- [Methamphetamine co-treated with SCH 23390] results in increased expression of DNAJA1 mRNA (PMID 19564919)
- SCH 23390 inhibits the reaction [Methamphetamine results in increased expression of DNAJA1 mRNA] (PMID 19564919)
- [Methamphetamine co-treated with SCH 23390] results in increased expression of DNAJB1 mRNA (PMID 19564919)
- SCH 23390 inhibits the reaction [Methamphetamine results in increased expression of DNAJB1 mRNA] (PMID 19564919)
- [Methamphetamine co-treated with SCH 23390] results in increased expression of DNAJB4 mRNA (PMID 19564919)
- SCH 23390 inhibits the reaction [Methamphetamine results in increased expression of DNAJB5 mRNA] (PMID 19564919)
- SCH 23390 inhibits the reaction [Methamphetamine results in increased expression of DNAJC3 mRNA] (PMID 19564919)
- [Methamphetamine co-treated with SCH 23390] results in decreased expression of DNASE1 mRNA (PMID 19564919)
- [Methamphetamine co-treated with SCH 23390] results in increased expression of DOK3 mRNA (PMID 19564919)
- 2,3,4,5-Tetrahydro-7,8-dihydroxy-1-phenyl-1H-3-benzazepine inhibits the reaction [Methamphetamine affects the activity of DRD1 protein] (PMID 18489579)
- Methamphetamine inhibits the reaction [SCH 23390 binds to DRD1 protein] (PMID 2891082)
- [SCH 23390 binds to and results in decreased activity of DRD1 protein] inhibits the reaction [Methamphetamine results in increased expression of DUSP1 mRNA] (PMID 11701771)
- [SCH 23390 binds to and results in decreased activity of DRD1 protein] inhibits the reaction [Methamphetamine results in increased expression of DUSP6 mRNA] (PMID 11701771)
- [SCH 23390 binds to and results in decreased activity of DRD1 protein] which results in decreased susceptibility to Methamphetamine (PMID 19733155)
- 2,3,4,5-Tetrahydro-7,8-dihydroxy-1-phenyl-1H-3-benzazepine inhibits the reaction [Methamphetamine affects the activity of DRD2 protein] (PMID 18489579)
- [Aripiprazole binds to and results in increased activity of DRD2 protein] which results in increased susceptibility to Methamphetamine (PMID 17327886)
- Methamphetamine inhibits the reaction [Sulpiride binds to DRD2 protein] (PMID 2891082)
- Dizocilpine Maleate inhibits the reaction [Methamphetamine results in increased expression of DUSP1 mRNA] (PMID 11701771)
- [Methamphetamine co-treated with SCH 23390] results in increased expression of DUSP1 mRNA (PMID 19564919)
- [Methamphetamine co-treated with SCH 23390] results in increased expression of DUSP14 mRNA (PMID 19564919)
- Dizocilpine Maleate inhibits the reaction [Methamphetamine results in increased expression of DUSP6 mRNA] (PMID 11701771)
- GATA4 protein affects the reaction [Methamphetamine results in increased expression of EDN3 mRNA] (PMID 36914120)
- [Methamphetamine co-treated with SCH 23390] results in decreased expression of EGFL7 mRNA (PMID 19564919)
- [Methamphetamine co-treated with SCH 23390] results in decreased expression of EGFLAM mRNA (PMID 19564919)
- CTAP octapeptide inhibits the reaction [Methamphetamine results in increased expression of EGR1 mRNA] (PMID 20298714)
- [Methamphetamine co-treated with SCH 23390] results in increased expression of EGR4 mRNA (PMID 19564919)
- Melatonin inhibits the reaction [Methamphetamine results in increased expression of EIF2AK3 protein modified form] (PMID 28070110)
- 4-phenylbutyric acid inhibits the reaction [Methamphetamine results in increased phosphorylation of EIF2S1 protein] (PMID 34214594)
- Melatonin inhibits the reaction [Methamphetamine results in increased phosphorylation of EIF2S1 protein] (PMID 28070110)
- [Methamphetamine co-treated with SCH 23390] results in decreased expression of EPCAM mRNA (PMID 19564919)
- Melatonin inhibits the reaction [Methamphetamine results in increased expression of ERN1 protein modified form] (PMID 28070110)
- [Methamphetamine co-treated with SCH 23390] results in increased expression of ERRFI1 mRNA (PMID 19564919)
- Luteolin inhibits the reaction [Methamphetamine results in increased expression of F11R mRNA] (PMID 32035215)
- linalool inhibits the reaction [Methamphetamine results in decreased expression of F2 protein] (PMID 37729970)
- [Methamphetamine co-treated with SCH 23390] results in decreased expression of FAAH mRNA (PMID 19564919)
- [Methamphetamine co-treated with SCH 23390] results in increased expression of FGF4 mRNA (PMID 19564919)
- [Methamphetamine co-treated with SCH 23390] results in increased expression of FMO2 mRNA (PMID 19564919)
- Carbamazepine inhibits the reaction [Methamphetamine results in increased expression of FOS protein] (PMID 10731628)
- [Methamphetamine co-treated with SCH 23390] results in increased expression of FOS mRNA (PMID 19564919)
- Oxytocin inhibits the reaction [Methamphetamine results in increased expression of FOS protein] (PMID 20731630)
- 4-phenylbutyric acid inhibits the reaction [Methamphetamine results in decreased phosphorylation of FOXO3 protein] (PMID 34214594)
- [Methamphetamine co-treated with SCH 23390] results in increased expression of FTCD mRNA (PMID 19564919)
- Lithium inhibits the reaction [Methamphetamine results in increased expression of GABPA mRNA] (PMID 19149911)
- Valproic Acid inhibits the reaction [Methamphetamine results in increased expression of GABPA mRNA] (PMID 19149911)
- [Methamphetamine co-treated with SCH 23390] results in increased expression of GABRR3 mRNA (PMID 19564919)
- [Methamphetamine co-treated with SCH 23390] results in increased expression of GADD45B mRNA (PMID 19564919)
- [Methamphetamine co-treated with SCH 23390] results in increased expression of GADD45G mRNA (PMID 19564919)
- Melatonin inhibits the reaction [Methamphetamine results in decreased expression of GAP43 protein] (PMID 19409439)
- [Methamphetamine co-treated with SCH 23390] results in decreased expression of GAS8 mRNA (PMID 19564919)
- GATA4 protein affects the reaction [Methamphetamine results in increased expression of GDF15 mRNA] (PMID 36914120)
- GATA4 protein affects the reaction [Methamphetamine results in increased expression of GLB1 protein] (PMID 36914120)
- GATA4 protein affects the reaction [Methamphetamine results in increased expression of IL1A mRNA] (PMID 36914120)
- GATA4 protein affects the reaction [Methamphetamine results in increased expression of IL1B mRNA] (PMID 36914120)
- GATA4 protein affects the reaction [Methamphetamine results in increased expression of IL1B protein] (PMID 36914120)
- GATA4 protein affects the reaction [Methamphetamine results in increased expression of IL6 mRNA] (PMID 36914120)
- GATA4 protein affects the reaction [Methamphetamine results in increased expression of IL6 protein] (PMID 36914120)
- GATA4 protein affects the reaction [Methamphetamine results in increased expression of TGFB2 mRNA] (PMID 36914120)
- GATA4 protein affects the reaction [Methamphetamine results in increased phosphorylation of RELA protein] (PMID 36914120)
- [Methamphetamine co-treated with SCH 23390] results in increased expression of GDF15 mRNA (PMID 19564919)
- [Methamphetamine co-treated with SCH 23390] affects the expression of GEM mRNA (PMID 19564919)
- [Methamphetamine co-treated with SCH 23390] results in decreased expression of GFRA4 mRNA (PMID 19564919)
- [Methamphetamine co-treated with SCH 23390] results in decreased expression of GJA4 mRNA (PMID 19564919)
- Lithium inhibits the reaction [Methamphetamine results in decreased expression of GLS mRNA] (PMID 19149911)
- Valproic Acid inhibits the reaction [Methamphetamine results in decreased expression of GLS mRNA] (PMID 19149911)
- Lithium inhibits the reaction [Methamphetamine results in decreased expression of GOT2 mRNA] (PMID 19149911)
- Valproic Acid inhibits the reaction [Methamphetamine results in decreased expression of GOT2 mRNA] (PMID 19149911)
- [Methamphetamine co-treated with SCH 23390] results in decreased expression of GPR150 mRNA (PMID 19564919)
- [Methamphetamine co-treated with SCH 23390] results in increased expression of GPR4 mRNA (PMID 19564919)
- [Methamphetamine co-treated with SCH 23390] results in increased expression of GPR65 mRNA (PMID 19564919)
- Lithium inhibits the reaction [Methamphetamine results in decreased expression of GPT mRNA] (PMID 19149911)
- Valproic Acid inhibits the reaction [Methamphetamine results in decreased expression of GPT mRNA] (PMID 19149911)
- 3-((2-methyl-1,3-thiazol-4-yl)ethynyl)pyridine inhibits the reaction [Methamphetamine results in increased expression of GRIA2 protein] (PMID 23711322)
- [6-methyl-2-(phenylethynyl)pyridine binds to and results in decreased activity of GRM5 protein] inhibits the reaction [Methamphetamine results in decreased abundance of Dopamine] (PMID 12907309)
- [6-methyl-2-(phenylethynyl)pyridine binds to and results in decreased activity of GRM5 protein] inhibits the reaction [Methamphetamine results in increased secretion of Dopamine] (PMID 12907309)
- Metformin inhibits the reaction [Methamphetamine results in increased expression of and results in increased phosphorylation of GSK3B protein] (PMID 30742852)
- Methamphetamine results in increased expression of and results in increased phosphorylation of GSK3B protein (PMID 30742852)
- Metformin inhibits the reaction [Methamphetamine results in decreased activity of GSR protein] (PMID 30742852)
- Lithium inhibits the reaction [Methamphetamine results in decreased expression of GSTA3 mRNA] (PMID 19149911)
- Valproic Acid inhibits the reaction [Methamphetamine results in decreased expression of GSTA3 mRNA] (PMID 19149911)
- [Methamphetamine co-treated with SCH 23390] results in decreased expression of GTSF2 mRNA (PMID 19564919)
- [Methamphetamine co-treated with SCH 23390] results in increased expression of H4C8 mRNA (PMID 19564919)
- [Methamphetamine co-treated with SCH 23390] results in decreased expression of HCRT mRNA (PMID 19564919)
- [Methamphetamine co-treated with SCH 23390] results in increased expression of HERPUD1 mRNA (PMID 19564919)
- SCH 23390 inhibits the reaction [Methamphetamine results in increased expression of HERPUD1 mRNA] (PMID 19564919)
- [Methamphetamine co-treated with SCH 23390] results in decreased expression of HES5 mRNA (PMID 19564919)
- [Methamphetamine co-treated with SCH 23390] results in increased expression of HMGA1 mRNA (PMID 19564919)
- [cobaltiprotoporphyrin results in increased expression of HMOX1 protein] which results in decreased susceptibility to Methamphetamine (PMID 19576919)
- [Methamphetamine co-treated with SCH 23390] results in increased expression of HMOX1 mRNA (PMID 19564919)
- Methamphetamine promotes the reaction [Ascorbic Acid results in increased expression of HMOX1 mRNA] (PMID 23022510)
- Methamphetamine promotes the reaction [Ascorbic Acid results in increased expression of HMOX1 protein] (PMID 23022510)
- Methamphetamine promotes the reaction [cobaltiprotoporphyrin results in increased expression of HMOX1 protein] (PMID 19576919)
- Methamphetamine results in increased expression of and results in increased activity of HMOX1 protein (PMID 19576919)
- SB 203580 inhibits the reaction [Methamphetamine results in increased expression of HMOX1 protein] (PMID 19576919)
- SCH 23390 inhibits the reaction [Methamphetamine results in increased expression of HMOX1 mRNA] (PMID 19564919)
- SCH 23390 inhibits the reaction [Methamphetamine results in increased expression of HMOX1 protein] (PMID 19564919)
- tin protoporphyrin IX inhibits the reaction [Methamphetamine results in increased activity of HMOX1 protein] (PMID 19576919)
- [tin protoporphyrin IX results in decreased activity of HMOX1 protein] which results in decreased susceptibility to Methamphetamine (PMID 19576919)
- [Methamphetamine co-treated with SCH 23390] results in decreased expression of HRC mRNA (PMID 19564919)
- [Methamphetamine co-treated with SCH 23390] results in decreased expression of HSF2BP mRNA (PMID 19564919)
- SCH 23390 inhibits the reaction [Methamphetamine results in decreased expression of HSPA12B mRNA] (PMID 19564919)
- Melatonin promotes the reaction [Methamphetamine results in increased expression of HSPA5 mRNA] (PMID 28070110)
- Melatonin promotes the reaction [Methamphetamine results in increased expression of HSPA5 protein] (PMID 28070110)
- [Methamphetamine co-treated with SCH 23390] results in increased expression of HSPA5 mRNA (PMID 19564919)
- SCH 23390 inhibits the reaction [Methamphetamine results in increased expression of HSPA5 mRNA] (PMID 19564919)
- Lithium inhibits the reaction [Methamphetamine results in increased expression of HSPA9 mRNA] (PMID 19149911)
- Valproic Acid inhibits the reaction [Methamphetamine results in increased expression of HSPA9 mRNA] (PMID 19149911)
- [Methamphetamine co-treated with SCH 23390] results in increased expression of HSPB1 mRNA (PMID 19564919)
- SCH 23390 inhibits the reaction [Methamphetamine results in increased expression of HSPB1 mRNA] (PMID 19564919)
- SCH 23390 inhibits the reaction [Methamphetamine results in increased expression of HSPB8 mRNA] (PMID 19564919)
- [Ketanserin binds to and results in decreased activity of HTR2A protein] inhibits the reaction [Methamphetamine results in decreased abundance of Serotonin] (PMID 19879056)
- [Ketanserin binds to and results in decreased activity of HTR2A protein] inhibits the reaction [Methamphetamine results in increased secretion of Corticosterone] (PMID 19879056)
- [volinanserin binds to and results in decreased activity of HTR2A protein] inhibits the reaction [SB 206553 results in increased susceptibility to Methamphetamine] (PMID 11751031)
- [[volinanserin binds to and results in decreased activity of HTR2A protein] which co-treated with GR 127935] results in decreased susceptibility to Methamphetamine (PMID 11751031)
- HTR2C protein affects the susceptibility to Methamphetamine (PMID 11751031)
- [Methamphetamine co-treated with SCH 23390] results in increased expression of HYCC2 mRNA (PMID 19564919)
- [Methamphetamine co-treated with SCH 23390] results in decreased expression of ICAM2 mRNA (PMID 19564919)
- [Methamphetamine co-treated with SCH 23390] results in decreased expression of IDNK mRNA (PMID 19564919)
- IGFBP5 mutant form inhibits the reaction [Methamphetamine results in increased activity of PARP1 protein] (PMID 25127757)
- linalool inhibits the reaction [Methamphetamine results in decreased expression of IL10 protein] (PMID 37729970)
- [Methamphetamine co-treated with SCH 23390] results in increased expression of IL1A mRNA (PMID 19564919)
- Lactulose inhibits the reaction [Methamphetamine results in increased expression of IL1B protein] (PMID 30450033)
- linalool inhibits the reaction [Methamphetamine results in increased expression of IL1B protein] (PMID 37729970)
- Melatonin inhibits the reaction [Methamphetamine results in increased expression of IL1B mRNA] (PMID 20374443)
- Metformin inhibits the reaction [Methamphetamine results in increased expression of IL1B protein] (PMID 30742852)
- Lactulose inhibits the reaction [Methamphetamine results in increased expression of IL6 protein] (PMID 30450033)
- linalool inhibits the reaction [Methamphetamine results in increased expression of IL6 protein] (PMID 37729970)
- margatoxin inhibits the reaction [Methamphetamine results in increased expression of IL6 mRNA] (PMID 24533129)
- margatoxin inhibits the reaction [Methamphetamine results in increased secretion of IL6 protein] (PMID 24533129)
- Melatonin inhibits the reaction [Methamphetamine results in increased expression of IL6 mRNA] (PMID 20374443)
- [Methamphetamine co-treated with SCH 23390] affects the expression of IMPG1 mRNA (PMID 19564919)
- Valproic Acid inhibits the reaction [Methamphetamine results in decreased expression of INHA mRNA] (PMID 19149911)
- [Methamphetamine co-treated with SCH 23390] results in increased expression of IQCF1 mRNA (PMID 19564919)
- [Methamphetamine co-treated with SCH 23390] results in increased expression of IRS3 mRNA (PMID 19564919)
- [Methamphetamine co-treated with Thyroxine] results in increased expression of ITGAV protein (PMID 35301009)
- [Methamphetamine co-treated with SCH 23390] results in decreased expression of JAML mRNA (PMID 19564919)
- [Methamphetamine co-treated with SCH 23390] results in increased expression of JUNB mRNA (PMID 19564919)
- margatoxin inhibits the reaction [Methamphetamine results in increased expression of KCNA3 mRNA] (PMID 24533129)
- margatoxin inhibits the reaction [Methamphetamine results in increased expression of KCNA3 protein] (PMID 24533129)
- 2-(4-morpholino)ethyl-1-phenylcyclohexane-1-carboxylate inhibits the reaction [Methamphetamine results in increased expression of KCNB1 protein] (PMID 29297590)
- pyrazolanthrone inhibits the reaction [Methamphetamine results in increased expression of KCNB1 protein] (PMID 29297590)
- SB 203580 inhibits the reaction [Methamphetamine results in increased expression of KCNB1 protein] (PMID 29297590)
- [Methamphetamine co-treated with SCH 23390] results in decreased expression of KIF15 mRNA (PMID 19564919)
- [Methamphetamine co-treated with SCH 23390] results in increased expression of KLHL15 mRNA (PMID 19564919)
- [Methamphetamine co-treated with SCH 23390] results in decreased expression of KRT7 mRNA (PMID 19564919)
- [Methamphetamine co-treated with SCH 23390] results in decreased expression of L3MBTL1 mRNA (PMID 19564919)
- [Methamphetamine co-treated with SCH 23390] results in decreased expression of LGALS9 mRNA (PMID 19564919)
- [Methamphetamine co-treated with SCH 23390] results in decreased expression of LRRC28 mRNA (PMID 19564919)
- [Methamphetamine co-treated with SCH 23390] results in decreased expression of LTBP1 mRNA (PMID 19564919)
- [Methamphetamine co-treated with SCH 23390] results in decreased expression of LTC4S mRNA (PMID 19564919)
- [Methamphetamine co-treated with SCH 23390] results in decreased expression of LTK mRNA (PMID 19564919)
- [Methamphetamine co-treated with SCH 23390] results in decreased expression of LURAP1 mRNA (PMID 19564919)
- [Methamphetamine co-treated with SCH 23390] results in decreased expression of LYRM9 mRNA (PMID 19564919)
- [Methamphetamine co-treated with SCH 23390] results in increased expression of MAFF mRNA (PMID 19564919)
